A KEGG ortholog group

Pathways
Proteasome (map03050)
Alzheimer disease (map05010)
Parkinson disease (map05012)
Amyotrophic lateral sclerosis (map05014)
Huntington disease (map05016)
Spinocerebellar ataxia (map05017)
Prion disease (map05020)
Pathways of neurodegeneration - multiple diseases (map05022)

Functional classification
KEGG Orthology (KO) > Brite Hierarchies > Protein families: metabolism > Peptidases and inhibitors
KEGG Orthology (KO) > Brite Hierarchies > Protein families: genetic information processing > Membrane trafficking
KEGG Orthology (KO) > Brite Hierarchies > Protein families: genetic information processing > Proteasome
Enzymes > 3. Hydrolases > 3.4  Acting on peptide bonds (peptidases) > 3.4.25  Threonine endopeptidases > 3.4.25.1  proteasome endopeptidase complex
Peptidases and inhibitors > Threonine peptidases > Family T1: proteasome family
Membrane trafficking > Endosome - Lysosome transport > Rab GTPases and associated proteins > Rab associated proteins
Proteasome > Eukaryotic proteasome > Core particles (20S proteasome) > alpha type subunits

The ortholog described above: 20S proteasome subunit alpha 4
KEGG ortholog K02731
Symbol: PSMA7
EC: 3.4.25.1

Genes in model organisms
Homo sapiens (human): PSMA8, PSMA7
Mus musculus (house mouse): Psma7, Psma8
Drosophila melanogaster (fruit fly): Prosalpha4T1, Prosalpha4, Prosalpha4T2
Caenorhabditis elegans (nematode): pas-4
Saccharomyces cerevisiae (budding yeast): PRE6
Arabidopsis thaliana (thale cress): PAD1, PAD2
Rattus norvegicus (rat): Psma7, Psma8
Danio rerio (zebrafish): psma8
Schizosaccharomyces pombe (fission yeast): pre6
Oryza sativa japonica (Japanese rice): OsJ_00782, OsPAD1

Cross-references
COG: COG0638

References
Jia Y et al. Negative regulation of MAVS-mediated innate immune response by PSMA7. J Immunol 183:4241-8 (2009) doi:10.4049/jimmunol.0901646
Huang J et al. Proteasome complex as a potential cellular target of hepatitis B virus X protein. J Virol 70:5582-91 (1996) PMID:8764072
